Wnt enhanceosome complex
Organism: Homo sapiens
Source: HGNC, mainclass

Members (18):
- BCL9, BCL9L, CTNNB1, LDB1, LDB2, LEF1, PYGO1, PYGO2, SSBP2, SSBP3, SSBP4, TCF7, TCF7L1, TCF7L2, TLE1, TLE2, TLE3, TLE4